Signed pathway graph from NCI-PID. Organism: Homo sapiens.

ERK1-2-active activates or gives rise to (+) SMAD2; SMAD3
KPNA2 activates or gives rise to (+) SMAD3/SMAD4; SMAD2/SMAD2/SMAD4
NUP153 activates or gives rise to (+) SMAD3/SMAD4; SMAD2/SMAD2/SMAD4
NUP214 activates or gives rise to (+) SMAD3/SMAD4; SMAD2/SMAD2/SMAD4
PPM1A activates or gives rise to (+) SMAD2; SMAD3
SCP1-3 activates or gives rise to (+) SMAD3; SMAD2
CALM1 inhibits (-) SMAD2
KPNB1 activates or gives rise to (+) SMAD3/SMAD4
SMAD3/SMAD4 is a complex of SMAD4, SMAD3
MEKK1 activates or gives rise to (+) SMAD2
SMAD2/SMAD2/SMAD4 is a complex of TRAP-1/SMAD4, SMAD2
TRAP-1 is released or formed from TRAP-1/SMAD4, SMAD2
SMAD2/SMAD4 is a complex of SMAD4, SMAD2
SMAD2/SMAD4 activates or gives rise to (+) SMAD2/SMAD4
SMAD4/Ubc9/PIASy is a complex of PIAS4, UBE2I, SMAD4

Genes (12): CALM1, KPNA2, KPNB1, MAP3K1, NUP153, NUP214, PIAS4, PPM1A, SMAD2, SMAD3, SMAD4, UBE2I

Pathway: Regulation of cytoplasmic and nuclear SMAD2/3 signaling